Pathway: CTP biosynthesis via de novo pathway
Organism: Dehalococcoides mccartyi (strain ATCC BAA-2100 / JCM 16839 / KCTC 5957 / BAV1)

Class: Pyrimidine metabolism

Sub-pathway: CTP from UDP
Step 2 of 2: CTP synthase, gene pyrG (DehaBAV1_1217), UniProt A5FPS8, EC 6.3.4.2
  UTP + L-glutamine + ATP + H2O = CTP + L-glutamate + ADP + phosphate + 2 H(+) [RHEA:26426]
  L-glutamine + H2O = L-glutamate + NH4(+) [RHEA:15889]
  UTP + NH4(+) + ATP = CTP + ADP + phosphate + 2 H(+) [RHEA:16597]
  Regulation: Allosterically activated by GTP, when glutamine is the substrate; GTP has no effect on the reaction when ammonia is the substrate. The allosteric effector GTP functions by stabilizing the protein conformation that binds the tetrahedral intermediate(s) formed during glutamine hydrolysis. Inhibited by the product CTP, via allosteric rather than competitive inhibition.
  Evidence for the pathway: by sequence model
